MNXR108735: Phosphoribosylaminoimidazole carboxylase

Reaction: 5-amino-1-(5-phospho-beta-D-ribosyl)imidazole (MNXM1105983) + CO2 (MNXM13) = H(+) (MNXM1) + 5-amino-1-(5-phospho-D-ribosyl)imidazole-4-carboxylate (MNXM737371)
Mass and charge balanced.
EC numbers: 4.1.1.21 (phosphoribosylaminoimidazole carboxylase); 5.4.99.18 (5-(carboxyamino)imidazole ribonucleotide mutase)

The same reaction in each source database:
- BiGG AIRCr (Phosphoribosylaminoimidazole carboxylase): 5-amino-1-(5-phospho-D-ribosyl)imidazole-4-carboxylate + H+ = 5-amino-1-(5-phospho-D-ribosyl)imidazole + CO2 CO2
- BiGG PRAIC (Phosphoribosylaminoimidazole carboxylase, cytosol): 5-amino-1-(5-phospho-D-ribosyl)imidazole-4-carboxylate + 2 H+ = 5-amino-1-(5-phospho-D-ribosyl)imidazole + CO2 CO2
- BiGG PRAICh (Phosphoribosylaminoimidazole carboxylase, chloroplast): 5-amino-1-(5-phospho-D-ribosyl)imidazole-4-carboxylate + H+ = 5-amino-1-(5-phospho-D-ribosyl)imidazole + CO2 CO2
- KEGG R04209 (1-(5-phospho-D-ribosyl)-5-amino-4-imidazolecarboxylate carboxy-lyase): 1-(5-Phospho-D-ribosyl)-5-amino-4-imidazolecarboxylate <=> Aminoimidazole ribotide + CO2
- MetaCyc AIRCARBOXY-RXN: 5-amino-1-(5-phospho-D-ribosyl)imidazole-4-carboxylate + 2 H+ <=> 5-amino-1-(5-phospho-beta-D-ribosyl)imidazole + CO2
- Rhea 10792: 5-amino-1-(5-phospho-D-ribosyl)imidazole-4-carboxylate + H(+) = 5-amino-1-(5-phospho-beta-D-ribosyl)imidazole + CO2
- SABIO-RK 119: 1-(5-Phospho-D-ribosyl)-5-amino-4-imidazolecarboxylate = CO2 + Aminoimidazole ribotide
- ModelSEED rxn02938 (1-(5-phospho-D-ribosyl)-5-amino-4-imidazolecarboxylate carboxy-lyase; 1-(5-Phospho-D-ribosyl)-5-amino-4-imidazolecarboxylate carboxy-lyase; 1-(5-phosphoribosyl)-5-amino-4-imidazolecarboxylate carboxy-lyase; 5-amino-1-(5-phospho-D-ribosyl)imidazole-4-carboxylate carboxy-lyase; 5-amino-1-(5-phospho-D-ribosyl)imidazole-4-carboxylate carboxy-lyase [5-amino-1-(5-phospho-D-ribosyl)imidazole-forming]; 5-amino-1-ribosylimidazole 5-phosphate carboxylase; 5-phosphoribosyl-5-aminoimidazole carboxylase; AIR carboxylase; Phosphoribosylaminoimidazole carboxylase; R04209; class II PurE; phosphoribosylaminoimidazole carboxylase; phosphoribosylaminoimidazole carboxylase ATPase subunit; phosphoribosylaminoimidazole carboxylase catalytic subunit): H+ + 5'-Phosphoribosyl-4-carboxy-5-aminoimidazole = CO2 + AIR
- ModelSEED rxn33097 (AIRCARBOXY-RXN.d; 1-(5-Phospho-D-ribosyl)-5-amino-4-imidazolecarboxylate carboxy-lyase; 1-(5-phospho-D-ribosyl)-5-amino-4-imidazolecarboxylate carboxy-lyase; 1-(5-phosphoribosyl)-5-amino-4-imidazolecarboxylate carboxy-lyase; 5-amino-1-(5-phospho-D-ribosyl)imidazole-4-carboxylate carboxy-lyase; 5-amino-1-(5-phospho-D-ribosyl)imidazole-4-carboxylate carboxy-lyase [5-amino-1-(5-phospho-D-ribosyl)imidazole-forming]; 5-amino-1-ribosylimidazole 5-phosphate carboxylase; 5-phosphoribosyl-5-aminoimidazole carboxylase; AIR carboxylase; Phosphoribosylaminoimidazole carboxylase; class II PurE; phosphoribosylaminoimidazole carboxylase; phosphoribosylaminoimidazole carboxylase ATPase subunit; phosphoribosylaminoimidazole carboxylase catalytic subunit): H+ + 5'-Phosphoribosyl-4-carboxy-5-aminoimidazole = CO2 + AIR
- ModelSEED rxn38026 (AIRCARBOXY-RXN.e; 1-(5-Phospho-D-ribosyl)-5-amino-4-imidazolecarboxylate carboxy-lyase; 1-(5-phospho-D-ribosyl)-5-amino-4-imidazolecarboxylate carboxy-lyase; 1-(5-phosphoribosyl)-5-amino-4-imidazolecarboxylate carboxy-lyase; 5-amino-1-(5-phospho-D-ribosyl)imidazole-4-carboxylate carboxy-lyase; 5-amino-1-(5-phospho-D-ribosyl)imidazole-4-carboxylate carboxy-lyase [5-amino-1-(5-phospho-D-ribosyl)imidazole-forming]; 5-amino-1-ribosylimidazole 5-phosphate carboxylase; 5-phosphoribosyl-5-aminoimidazole carboxylase; AIR carboxylase; Phosphoribosylaminoimidazole carboxylase; class II PurE; phosphoribosylaminoimidazole carboxylase; phosphoribosylaminoimidazole carboxylase ATPase subunit; phosphoribosylaminoimidazole carboxylase catalytic subunit): H+ + 5'-Phosphoribosyl-4-carboxy-5-aminoimidazole = CO2 + AIR
